Organism: Homo sapiens

Steps in order:

1. STAB1 (FEEL-1) binds ligands
Inputs: STAB1 [plasma membrane] + Ligands of STAB1 [extracellular region]
Outputs: STAB1:Ligand [plasma membrane]
STAB1 (FEEL-1) binds acetylated low density lipoprotein (LDL) (Adachi & Tsujimoto 2002, Palani et al. 2011), phosphatidylserine (exposed when cells are lysed) (Park et al. 2009), advanced glycation end products (AGE) (Tamura et al. 2003, Hansen et al. 2005), and Osteonectin (SPARC) (Kzhyshkowska et al. 2006).
Where:
  Ligands of STAB1 = any of acetylated LDL, PS, AGE adducts:Peptide, SPARC
  acetylated LDL = complex of 1500 CHEST, 690 PL, AcK-APOB, 170 TAGs, 670 CHOL
  CHEST = cholesteryl ester
  PL = phospholipid
  AcK-APOB: with N6-acetyl-L-lysine
  TAGs = triglyceride
  CHOL = cholesterol
  PS = 3-sn-phosphatidyl-L-serine
  AGE adducts:Peptide = complex of Peptide, AGE adducts
  AGE adducts = any of NECML, N(6)-(1-carboxyethyl)-L-lysine
  NECML = N(6)-carboxymethyl-L-lysine
  STAB1:Ligand = complex of STAB1, Ligands of STAB1
References, PMID: 12473645, 12077138, 16670288, 15572036, 19726632, 21480214
Followed by: step 2

2. STAB1:ligand is endocytosed
Inputs: STAB1:Ligand [plasma membrane]
Outputs: STAB1:Ligand [endocytic vesicle membrane]
The STAB1:ligand complex is endocytosed (Tamura et al. 2003, Kzhyshkowska et al. 2004, Li et al. 2011, Prevo et al. 2004; Kzhyshkowska et al. 2005). Endocytosis of stabilin-1 or stabilin-2 can occur independently of ligand binding, via clathrin (Hansen et al. 2005).
References, PMID: 15345724, 12473645, 15345716, 15572036, 21030611, 16164023

3. STAB2 (FEEL-2) binds ligands
Inputs: STAB2(1136-2551) [plasma membrane] + Ligands of STAB2 [extracellular region]
Outputs: STAB2:Ligand [plasma membrane]
STAB2 (FEEL-2) binds acetylated low density lipoprotein (LDL) (Adachi & Tsujimoto 2002, Harris & Weigel 2008), advanced glycation end products (AGE) (Tamura et al. 2003), chondroitin sulfate (Harris & Weigel 2008), hyaluronic acid (Zhou et al. 2003, Harris et al. 2004, Harris et al. 2007, Harris & Weigel 2008), heparin (Harris et al. 2008, Harris & Weigel 2008, Harris et al. 2009), and phosphatidylserne (Park et al. 2008).
Where:
  Ligands of STAB2 = any of acetylated LDL, AGE adducts:Peptide, PS, CHS, Heparins, HUA
  CHS = chondroitin sulfate
  HUA = hyaluronate
  STAB2:Ligand = complex of STAB2(1136-2551), Ligands of STAB2
References, PMID: 12473645, 12077138, 17962816, 12626425, 18499864, 19359419, 18434317, 15208308, 17145755
Followed by: step 4

4. STAB2:ligand is endocytosed
Inputs: STAB2:Ligand [plasma membrane]
Outputs: STAB2:Ligand [endocytic vesicle membrane]
The STAB2:ligand complex is endocytosed (Tamura et al. 2003, Li et al. 2011). Endocytosis of stabilin-1 or stabilin-2 can occur independently of ligand binding, via clathrin (Hansen et al. 2005).
References, PMID: 12473645, 15572036, 21030611

Members (4): APOB, SPARC, STAB1, STAB2

Name of the pathway: Scavenging by Class H Receptors
Reactome R-HSA-3000497; GO: receptor-mediated endocytosis (GO:0006898)

Part of: Binding and Uptake of Ligands by Scavenger Receptors

STAB1 (FEEL-1) and STAB2 (FEEL-2) are very large transmambrane proteins containing fasciclin domains, EGF-like domains, and hyaluronan-like domains (Politz et al. 2002, reviewed in Areschoug and Gordon 2009).
References, PMID: 19388903, 11829752